ykcB to ykcC operon
Bacillus subtilis 168, SubtiWiki

Genes in order:
1. ykcB (BSU_12880): glucosyltransferase
2. ykcC (BSU_12890): glycosyltransferase

Activated by: yclJ, yrkP
